Schematic presentation of the role of aminotransferases alanine and aspartate in metabolic pathways
Alanine and aspartate aminotransferase and glutamine-cycling pathway: Their roles in pathogenesis of metabolic syndrome. Silvia Sookoian, et al. World J Gastroenterol. 2012 Aug 7;18(29):3775-3781. PMC3413046, Figure 1

Schematic presentation of the role of aminotransferases alanine and aspartate in metabolic pathways. Alanine and aspartate pathways and their relationship with fatty acid and amino acid metabolism, glycolysis, citrate and urea cycle. Available at: KEGG Metabolic Pathways. http://www.biologie.uni-hamburg.de/b-online/kegg/kegg/Classes/dblinks_java/map/map00252.html.
